Automatic matches of the figure's words to Homo sapiens gene names (unchecked): MAPK1, MAPK3, MAPK11, MAPK12, MAPK13, MAPK14, MAPK8, MAPK9, MAPK10, EPHB2, PRRT2, PRKCA, PRKCB, PRKCD, PRKCE, PRKCG, PRKCH, PRKCI, PRKCQ, PRKCZ, PRKD3, JUN, PIK3CA, PIK3CB, PIK3CD, PIK3CG, PIK3R3, PIK3R4, PIK3R5, PIK3R6, PIK3R1, PIK3R2, AKT1, AKT2, AKT3

Caption: Multiple signaling pathways of nuclear ER and membrane ER. Membrane-associated E2-ER signaling pathway. (1) E2-ER activates ERK/MAPK signaling pathway; (2) The activation of PKC increases endogenous levels of Ca2+, which can induce tumorigenesis and metastasis; (3) E2-ER activates JNK pathway and eventually promotes apoptosis; (4) E2-ER involved in the PI3K/AKT pathway suppresses apoptosis; (5) E2-ER activates Camp; E2-ER signaling pathway in the nucleus. Phosphorylation of ER combined with E2 mediates the formation of ER-ERE complex, leading to transcription. ER: estrogen receptor; ERK: extracellular signal-regulated kinase; MAPK: mitogen-activated protein kinase; PKC: protein kinase C; IP3: inositol triphosphate; IP3R: inositol triphosphate receptor; cAMP: activation of adenylate cyclase; ERE: estrogen response element.
Paper: Biological roles and clinical significance of estrogen and androgen receptors in head and neck cancers. Chunhong Qin, et al. J Cancer. 2022;13(7):2189-2199. PMC9066210, F2
Pathway figure: Biological roles and clinical significance of estrogen and androgen receptors in head and neck cancers
